SEED subsystem: Cyp450

Functional roles, each with the reactions it catalyses.

Ubiquinone biosynthesis monooxygenase UbiB
  rxn03394: NADPH + O2 + H+ + 2-Octaprenylphenol => H2O + NADP + 2-Octaprenyl-6-hydroxyphenol

Class: Experimental Subsystems